Target: IFT25
Organism: Homo sapiens
Identifier: Q9Y547
Protein name: Intraflagellar transport protein 25 homolog

Regulation collected from pathway and interaction resources:
1. Binding partners, no direction known: IFT27 [HINT, HPRD, HuRI, IntAct, SPIKE; PMID 27173435, 33961781, 35271311, 16189514, 25416956, 31515488, 32296183]

Intercellular roles and location: extracellular, intracellular